Measured equilibrium constants and enthalpies of enzyme-catalysed reactions
ATP(aq) + pyruvate(aq) = ADP(aq) + phosphoenolpyruvate(aq)
  Cheer R.L.; Hedwig G.R.; Watson I.D.; Biophys. Chem.; 12 73 (1980). Method: flow microcalorimetry. Buffer: (Tris + HCl) (triethanolamine + HCl) and (Hepes + KOH).
  - ΔH -38.2 kJ/mol, T 298.15 K, pH 8.00
  - ΔH -14.5 kJ/mol, T 298.15 K, pH 8.02
  - ΔH -26.4 kJ/mol, T 298.15 K, pH 8.06
  - ΔH -38.6 kJ/mol, T 298.15 K, pH 8.54
ATP(aq) + pyruvate(aq) = ADP(aq) + phosphoenolpyruvate(aq)
  Redman-Furey N.L.; "Biochemical Thermodynamics and Analytical Enthalpimetry"; Thesis Pennsylvania State University (1982). Method: calorimetry. Buffer: Tricine (0.1 mol dm-3) glycylglycine (0.1 mol dm-3) Taps (0.1 mol dm-3) and Tris (0.1 mol dm-3).
  - ΔH -35.1 kJ/mol, T 298.15 K, pH 8.5
  - ΔH -31.9 kJ/mol, T 298.15 K, pH 8.5
  - ΔH -22.9 kJ/mol, T 298.15 K, pH 8.5
  - ΔH -39.3 kJ/mol, T 298.15 K, pH 8.5
ATP(aq) + pyruvate(aq) = ADP(aq) + phosphoenolpyruvate(aq)
  Rao B.D.N.; Kayne F.J.; Cohn M.; J. Biol. Chem.; 254 2689 (1979). Method: NMR. Buffer: Hepes (0.1 mol dm-3).
  - K' 0.0003, T 288.15 K, pH 8, rating B
ATP(aq) + pyruvate(aq) = ADP(aq) + phosphoenolpyruvate(aq)
  Meyerhof O.; Oesper P.; J. Biol. Chem.; 179 1371 (1949). Method: spectrophotometry, chemical analysis, and radioactivity. Buffer: bicarbonate.
  - K' 0.000556, T 303.15 K, rating C
ATP(aq) + pyruvate(aq) = ADP(aq) + phosphoenolpyruvate(aq)
  McQuate J.T.; Utter M.F.; J. Biol. Chem.; 234 2151 (1959). Method: enzymatic assay and spectrophotometry. Buffer: Tris (0.050 mol dm-3).
  - K' 0.000155, T 303.15 K, pH 7.4, rating A
  - K' 0.000451, T 303.15 K, pH 8, rating A
  - K' 0.0011, T 303.15 K, pH 8.4, rating A
  - K' 0.00272, T 303.15 K, pH 9, rating A
ATP(aq) + pyruvate(aq) = ADP(aq) + phosphoenolpyruvate(aq)
  Krimsky I.; J. Biol. Chem.; 234 232 (1959). Method: enzymatic assay. Buffer: Tris (0.067 mol dm-3).
  - K' 0.00049, T 303.15 K, pH 7.72, rating B
  - K' 0.000386, T 303.15 K, pH 7.72, rating B
  - K' 0.000179, T 303.15 K, pH 8.31, rating B
  - K' 0.00413, T 303.15 K, pH 8.7, rating B
  - K' 0.000429, T 303.15 K, pH 8.7, rating B
  - K' 0.00152, T 303.15 K, pH 8.31, rating B
  - K' 0.000735, T 303.15 K, pH 7.94, rating B
  - K' 0.000685, T 303.15 K, pH 7.94, rating B
  - K' 0.00208, T 303.15 K, pH 8.31, rating B
  - K' 0.00045, T 303.15 K, pH 7.72, rating B
  - K' 0.00495, T 303.15 K, pH 8.7, rating B
  - K' 0.000552, T 303.15 K, pH 7.94, rating B
ATP(aq) + pyruvate(aq) = phosphoenolpyruvate(aq) + ADP(aq)
  02DOB/HIT Method: spectrophotometry and enzymatic assay.
  - K' 2.84E-05, T 318.14 K, pH 7, pMg 3, I 0.25 M, rating A
  - K' 2.82E-05, T 298.15 K, pH 6.94, pMg 3.26, rating A
  - K' 2.25E-05, T 278.43 K, pH 7, pMg 3, I 0.25 M, rating A
  - K' 2.78E-05, T 298.15 K, pH 7, pMg 3, I 0.25 M, rating A
  - K' 3.01E-05, T 298.15 K, pH 6.98, pMg 3.22, rating A
  - K' 1.03E-05, T 298.15 K, pH 7.8, pMg 3, I 0.25 M, rating A
  - K' 2.65E-05, T 298.15 K, pH 7, pMg 3, I 0.25 M, rating A
  - K' 6.98E-05, T 298.15 K, pH 6.7, pMg 3, I 0.25 M, rating A
  - K' 2.46E-05, T 280.13 K, pH 7, pMg 3, I 0.25 M, rating A
  - K' 0.000111, T 298.15 K, pH 6.4, pMg 3, I 0.25 M, rating A
  - K' 2.74E-05, T 307.93 K, pH 7, pMg 3, I 0.25 M, rating A
  - K' 1.58E-05, T 298.15 K, pH 7.4, pMg 3, I 0.25 M, rating A

Thermodynamics of the reactions of pyruvate kinase (EC 2.7.1.40), NIST TECRDB.